Reaction: 1-Pyrroline-4-hydroxy-2-carboxylate <-> H2O + Pyrrole-2-carboxylate (SABIO-RK)